# nuclear receptor subfamily 2 group C
KEGG ortholog K14031
Symbol: NR2CN

[Functional classification]
* KEGG Orthology (KO) > Brite Hierarchies > Protein families: genetic information processing > Transcription factors
* KEGG Orthology (KO) > Brite Hierarchies > Protein families: signaling and cellular processes > Nuclear receptors
* Transcription factors > Eukaryotic type > Zinc finger > Cys4 hepatocyte nuclear factor 4-like
* Nuclear receptors > 2. Hepatocyte nuclear factor 4 like > 2C. Testicular receptor

[Genes in model organisms]
* Drosophila melanogaster (fruit fly): Hr78

[References]
* Fisk GJ and Thummel CS. Isolation, regulation, and DNA-binding properties of three Drosophila nuclear hormone receptor superfamily members. Proc Natl Acad Sci U S A 92:10604-8 (1995) PMID:7479849
* Astle J et al. Essential roles for the Dhr78 orphan nuclear receptor during molting of the Drosophila tracheal system. Insect Biochem Mol Biol 33:1201-9 (2003) doi:10.1016/j.ibmb.2003.06.011
